Candidate Homo sapiens genes, from OCR of the figure and alias matching: MTAP, ARG2, ARG1, MAT2A, AMD1, PAOX, SRM, SMS, SMOX, SAT1

Caption: Drugs targeting polyamine metabolism and the strictly interconnected pathways that have been tested in acute leukemias (→: induction; ⏊: inhibition; =: analog)
Paper: Polyamines at the crossroad between cell metabolism and epigenetic regulation in acute leukemias. Francesca Pirini, et al. Cell Death Discov. 2025;11(NA). PMC12222446, F5
Pathway figure: Polyamines at the crossroad between cell metabolism and epigenetic regulation in acute leukemias
